Equation: L-kynurenine + 2-oxoglutarate = kynurenate + L-glutamate + H2O
Participants:
- L-kynurenine [L-kynurenine zwitterion]: CHEBI:57959; formula C10H12N2O3, charge 0; SMILES Nc1ccccc1C(=O)C[C@H]([NH3+])C(=O)[O-]
- 2-oxoglutarate [2-oxoglutarate(2−)]: CHEBI:16810; formula C5H4O5, charge -2; SMILES O=C([O-])CCC(=O)C(=O)[O-]
- kynurenate: CHEBI:58454; formula C10H6NO3, charge -1; SMILES O=C([O-])c1cc(O)c2ccccc2n1
- L-glutamate [L-glutamate(1−)]: CHEBI:29985; formula C5H8NO4, charge -1; SMILES [NH3+][C@@H](CCC(=O)[O-])C(=O)[O-]
- H2O [water]: CHEBI:15377; formula H2O, charge 0; SMILES O
Reaction SMILES (left to right): NC1=CC=CC=C1C(=O)C[C@H]([NH3+])C(=O)[O-].O=C([O-])CCC(=O)C(=O)[O-]>>O=C([O-])C1=NC2=C(C=CC=C2)C(O)=C1.[NH3+][C@@H](CCC(=O)[O-])C(=O)[O-].[H]O[H]
Status: approved, chemically balanced.

Enzymes curated in Swiss-Prot (28 proteins, 15 organisms):
- Aedes aegypti (Yellowfever mosquito) (Culex aegypti): KAT (Q17CS8; experimental; PMID:12110301, PMID:15556614)
- Homo sapiens (Human): GOT2 (P00505; by similarity); KYAT1 (Q16773; physiological direction left-to-right; experimental; PMID:19338303, PMID:28097769); KYAT3 (Q6YP21; physiological direction left-to-right; by similarity); AADAT (Q8N5Z0; physiological direction left-to-right; experimental; PMID:18056995, PMID:18620547)
- Mus musculus (Mouse): Got2 (P05202; by similarity); Kyat3 (Q71RI9; physiological direction left-to-right; experimental; PMID:19029248); Kyat1 (Q8BTY1; physiological direction left-to-right; by similarity); Aadat (Q9WVM8; physiological direction left-to-right; by similarity)
- Rattus norvegicus (Rat): Got2 (P00507; experimental; PMID:17442055); Kyat1 (Q08415; physiological direction left-to-right; experimental; PMID:2072101, PMID:6783036, PMID:7796908); Kyat3 (Q58FK9; physiological direction left-to-right; by similarity); Aadat (Q64602; physiological direction left-to-right; experimental; PMID:7493966)
- Bos taurus (Bovine): KYAT3 (Q0P5G4; physiological direction left-to-right; by similarity); AADAT (Q5E9N4; physiological direction left-to-right; by similarity)
- Danio rerio (Zebrafish) (Brachydanio rerio): got2a (Q7SYK7; by similarity); kyat3 (Q7T3E5; physiological direction left-to-right; by similarity)
- Dictyostelium discoideum (Social amoeba): ccbl (Q54KM6); aatA (Q55F21; by similarity)
- Equus caballus (Horse): GOT2 (P08907; by similarity)
- Gallus gallus (Chicken): GOT2 (P00508)
- Macaca fascicularis (Crab-eating macaque) (Cynomolgus monkey): GOT2 (Q4R559; by similarity)
- Oryctolagus cuniculus (Rabbit): GOT2 (P12345; by similarity)
- Pongo abelii (Sumatran orangutan) (Pongo pygmaeus abelii): GOT2 (Q5REB0; by similarity)
- Saccharomyces cerevisiae (strain ATCC 204508 / S288c) (Baker's yeast): ARO9 (P38840; curator inference; PMID:9491083); BNA3 (P47039)
- Sus scrofa (Pig): GOT2 (P00506; by similarity)
- Xenopus tropicalis (Western clawed frog) (Silurana tropicalis): got2 (Q28F67; by similarity)

Literature: PMID:1218085, PMID:19029248, PMID:18620547, PMID:30873412, PMID:7493966, PMID:13449053, PMID:13357462, PMID:15364907, PMID:15556614

Enzyme classification: EC 2.6.1.7, kynurenine--oxoglutarate transaminase
Gene Ontology function: GO:0016212 L-kynurenine:2-oxoglutarate transaminase activity
Cross-references: Reactome R-HSA-893596.6; Reactome R-HSA-901097.3
Comment: Multi-step reaction: RHEA:20964 and RHEA:42452
Rhea entry RHEA:65560.
